Pathway figure: Redox regulation of autophagy
Paper: Dysregulated Redox Signaling and Its Impact on Inflammatory Pathways, Mitochondrial Dysfunction, Autophagy and Cardiovascular Diseases. Mehnaz Pervin, et al. Antioxidants (Basel). 2025 Nov;14(11). PMC12649175, F3
Possible Homo sapiens genes, matched automatically to the figure's text: NOX4, ATM, TSC2, TSC1, ATG5, ULK1, ATG12

Caption: Redox regulation of autophagy. The complex autophagy process initiates with the formation of a phagophore, followed by its elongation, autophagosome formation, fusion with the lysosome to form an autolysosome, and degradation and recycling of cellular components. ROS regulate autophagy in a context-dependent manner and can either promote or inhibit this process. Distinct mechanisms are denoted by numbered circles. (1) Excessive ROS trigger the activation of AMPK, which phosphorylates TSC2. This activates the tuberous sclerosis complex 1/2 (TSC1/TSC2), leading to the inhibition of mTORC1 and subsequent activation of ULK1, which promotes autophagy initiation and progression. ROS also directly oxidize and activate AMPK; (2) ROS-mediated activation of the PI3K -AKT pathway promotes mTORC1 activity, which in turn inhibits autophagy initiation, and depending on the cellular and pathophysiological context, ROS induce autophagy through activation of the PI3K/AKT/mTORC1 signaling pathway; (3) ROS activate Beclin1-dependent autophagy, and during oxidative stress, activated JNK directly phosphorylates Bcl-2 and enhances the dissociation of Bcl-2 from Beclin 1, which allows Beclin1 to interact with the Vps34 complex to activate autophagy; (4) ROS promote the activation of the ATG12-ATG5 complex, which facilitates autophagy activation. ATM: ataxia-telangiectasia mutated, LKB1: liver kinase B1. The black arrows indicate the process of autophagy. The brown arrows indicate the PI3K-AKT pathway. The blue arrows indicate the AMPK-mTOR and ROS-JNK-mediated autophagy pathways. Created in BioRender. Pervin, M.; de Haan, J.B. (2025) https://BioRender.com
